Result pathway diagram
Inferring branching pathways in genome-scale metabolic networks. Esa Pitkänen, et al. BMC Syst Biol. 2009;3:103-103. PMC2791103, F8

Result pathway diagram. Diagram of a result pathway for a query from erythrose 4-phosphate (E4P) and phosphoenolpyruvate (PEP) to phenylalanine (Phe). Source and target metabolites are drawn in green and yellow, respectively. For clarity, pathway has been split into two parts, with 5-O-(1-Carboxyvinyl)-3-phosphoshikimate repeated in both parts.

Candidate Homo sapiens genes, from OCR of the figure and alias matching: WDTC1
